MNXR159828: O antigen group O:11 flippase

Reaction: Periplasmic O antigen group O:11 repeat unit on undecaprenyl diphosphate carrier [side 1] = Periplasmic O antigen group O:11 repeat unit on undecaprenyl diphosphate carrier [side 2]
Mass and charge balanced. Transport between compartments.
Compounds:
- Periplasmic O antigen group O:11 repeat unit on undecaprenyl diphosphate carrier (MNXM1094390; biggM:udcpdglcnac_a1_3_rmn_a1_4_gal_b1_4_man)

The same reaction in each source database:
- BiGG OA11F (O antigen group O:11 flippase): Periplasmic O antigen group O:11 repeat unit on undecaprenyl diphosphate carrier [periplasm] = Periplasmic O antigen group O:11 repeat unit on undecaprenyl diphosphate carrier [cytosol]
